Published model iCB925: Sulfur metabolism
Organism: an organism that the file does not name
1 reaction and 1 gene.
The model file names no subsystems; reactions are grouped by the subsystem or pathway that their identifiers have in BiGG, VMH, KEGG or MetaCyc, so a group may be only a fragment of its pathway.

- h2o + tchola -> cholate + h + taur in the cytoplasm. TCAH, encoded by Cbei_3673.